A drug group

The drug group described above: Silicone
KEGG drug group DG00051

Members:
  C06263  Silicon
  D06521  Light anhydrous silicic acid (JP18); Silicon dioxide (NF)
  D06522  Silicon dioxide, colloidal (NF)

Comment:
  ATC code: A03AX13
